A KEGG organism pathway
Organism: Homo sapiens (human) (Eukaryotes > Animals > Mammals > Primates)

Interactions and regulation:
  Key: -> activation, -| inhibition, => induced expression, =| repressed expression, --- binding, -+- dissociation, ..> indirect effect, -/- lost interaction, ... state change.
  ITPR1/ITPR3 is linked to NOS1 and CALML6 group (CALML6, CALML5, CALM1, CALM2, CALM3, CALML3, CALML4) via Calcium cation
  CALML6 group -> CAMK2A group (CAMK2A, CAMK2B, CAMK2D, CAMK2G)
  CAMK2A group -> NOS1 (phosphorylation)
  CAMK2A group -> MAPK1/MAPK3 (indirect effect)
  NOS1 is linked to MAPK1/MAPK3 and RASD1 via Nitric oxide
  NOS1 --- NOS1AP
  NOS1AP --- RASD1
  RASD1 -> GNB5 group (GNB5, GNAI1, GNAI2, GNAI3, GNAO1, GNB1, GNB2, GNB3, GNG3, GNG4, GNG5, GNG7, GNG10, GNG11, GNGT1, GNGT2, GNG13, GNG2, GNG12, GNB4, GNG8)
  GNB5 group -> MAPK1/MAPK3 (indirect effect)
  MAPK1/MAPK3 -> RPS6KA5 (phosphorylation)
  RPS6KA5 -> CREB1 (phosphorylation)
  CREB1 => PER1/PER3/PER2; FOS
  RYR1/RYR2/RYR3 is linked to NOS1 and CALML6 group via Calcium cation
  L-Glutamate is linked to GRIA1 group (GRIA1, GRIA2, GRIA3, GRIA4) and GRIN1 group (GRIN1, GRIN2A, GRIN2B, GRIN2C, GRIN2D) (relation type not given)
  GRIN1 group is linked to NOS1 and CALML6 group via Calcium cation
  GRIN1 group -> CACNA1I/CACNA1H/CACNA1G (indirect effect)
  CACNA1I/CACNA1H/CACNA1G is linked to NOS1 and CALML6 group via Calcium cation
  GRIA1 group -> GRIN1 group (indirect effect)
  GRIN1 group -> CACNA1C/CACNA1D (indirect effect)
  CACNA1C/CACNA1D is linked to CALML6 group and NOS1 via Calcium cation
  NOS1 is linked to GUCY1A2/GUCY1A1/GUCY1B1 via Nitric oxide
  GUCY1A2/GUCY1A1/GUCY1B1 is linked to PRKG1/PRKG2 via 3',5'-Cyclic GMP
  PRKG1/PRKG2 -> CREB1 (indirect effect)
  ADCYAP1 -> ADCYAP1R1
  ADCYAP1R1 -> GNAS group (GNB5, GNAS, GNB1, GNB2, GNB3, GNG3, GNG4, GNG5, GNG7, GNG10, GNG11, GNGT1, GNGT2, GNG13, GNG2, GNG12, GNB4, GNG8)
  GNAS group -> ADCY1 group (ADCY1, ADCY2, ADCY3, ADCY5, ADCY6, ADCY7, ADCY8, ADCY9, ADCY4, ADCY10)
  ADCY1 group is linked to PRKACA/PRKACB/PRKACG via 3',5'-Cyclic AMP
  PRKACA/PRKACB/PRKACG -> CREB1 (phosphorylation)
  PRKACA/PRKACB/PRKACG -> RPS6KA5 (indirect effect)
  ADCYAP1R1 -> GNAS
  GNAS -> ADCY1 group
  GNAS -+- GNB1 group (GNB5, GNB1, GNB2, GNB3, GNG3, GNG4, GNG5, GNG7, GNG10, GNG11, GNGT1, GNGT2, GNG13, GNG2, GNG12, GNB4, GNG8)
  GNB1 group -> MAPK1/MAPK3 (indirect effect)
  RASD1 -| GNB1 group; PRKACA/PRKACB/PRKACG (indirect effect)
  Melatonin is linked to MTNR1B and MTNR1A (relation type not given)
  MTNR1B -> GNAI1 group (GNB5, GNAI1, GNAI2, GNAI3, GNB1, GNB2, GNB3, GNG3, GNG4, GNG5, GNG7, GNG10, GNG11, GNGT1, GNGT2, GNG13, GNG2, GNG12, GNB4, GNG8); GNAQ group (GNB5, GNAQ, GNB1, GNB2, GNB3, GNG3, GNG4, GNG5, GNG7, GNG10, GNG11, GNGT1, GNGT2, GNG13, GNG2, GNG12, GNB4, GNG8)
  GNAI1 group -| ADCY1 group
  GNAQ group -> PLCB1 group (PLCB1, PLCB2, PLCB3, PLCB4)
  PLCB1 group is linked to PRKCA/PRKCB/PRKCG via Diacylglycerol
  MTNR1A -> GNAI1 group
  GNAI1 group -> KCNJ3 group (KCNJ3, KCNJ5, KCNJ6, KCNJ9)

Genes:
  GNB5 (10681): G protein subunit beta 5 [K04539]
  ADCY1 (107): adenylate cyclase 1 [K08041; EC 4.6.1.1]
  ADCY2 (108): adenylate cyclase 2 [K08042; EC 4.6.1.1]
  ADCY3 (109): adenylate cyclase 3 [K08043; EC 4.6.1.1]
  ADCY5 (111): adenylate cyclase 5 [K08045; EC 4.6.1.1]
  ADCY6 (112): adenylate cyclase 6 [K08046; EC 4.6.1.1]
  ADCY7 (113): adenylate cyclase 7 [K08047; EC 4.6.1.1]
  ADCY8 (114): adenylate cyclase 8 [K08048; EC 4.6.1.1]
  ADCY9 (115): adenylate cyclase 9 [K08049; EC 4.6.1.1]
  ADCYAP1 (116): adenylate cyclase activating polypeptide 1 [K05262]
  ADCYAP1R1 (117): ADCYAP receptor type I [K04587]
  CREB1 (1385): cAMP responsive element binding protein 1 [K05870]
  CALML6 (163688): calmodulin like 6 [K02183]
  ADCY4 (196883): adenylate cyclase 4 [K08044; EC 4.6.1.1]
  PLCB1 (23236): phospholipase C beta 1 [K05858; EC 3.1.4.11]
  FOS (2353): Fos proto-oncogene, AP-1 transcription factor subunit [K04379]
  GNAI1 (2770): G protein subunit alpha i1 [K04630]
  GNAI2 (2771): G protein subunit alpha i2 [K04630]
  GNAI3 (2773): G protein subunit alpha i3 [K04630]
  GNAO1 (2775): G protein subunit alpha o1 [K04534]
  GNAQ (2776): G protein subunit alpha q [K04634]
  GNAS (2778): GNAS complex locus [K04632]
  GNB1 (2782): G protein subunit beta 1 [K04536]
  GNB2 (2783): G protein subunit beta 2 [K04537]
  GNB3 (2784): G protein subunit beta 3 [K07825]
  GNG3 (2785): G protein subunit gamma 3 [K04540]
  GNG4 (2786): G protein subunit gamma 4 [K04541]
  GNG5 (2787): G protein subunit gamma 5 [K04542]
  GNG7 (2788): G protein subunit gamma 7 [K04543]
  GNG10 (2790): G protein subunit gamma 10 [K04545]
  GNG11 (2791): G protein subunit gamma 11 [K04546]
  GNGT1 (2792): G protein subunit gamma transducin 1 [K04548]
  GNGT2 (2793): G protein subunit gamma transducin 2 [K04549]
  GRIA1 (2890): glutamate ionotropic receptor AMPA type subunit 1 [K05197]
  GRIA2 (2891): glutamate ionotropic receptor AMPA type subunit 2 [K05198]
  GRIA3 (2892): glutamate ionotropic receptor AMPA type subunit 3 [K05199]
  GRIA4 (2893): glutamate ionotropic receptor AMPA type subunit 4 [K05200]
  GRIN1 (2902): glutamate ionotropic receptor NMDA type subunit 1 [K05208]
  GRIN2A (2903): glutamate ionotropic receptor NMDA type subunit 2A [K05209]
  GRIN2B (2904): glutamate ionotropic receptor NMDA type subunit 2B [K05210]
  GRIN2C (2905): glutamate ionotropic receptor NMDA type subunit 2C [K05211]
  GRIN2D (2906): glutamate ionotropic receptor NMDA type subunit 2D [K05212]
  GUCY1A2 (2977): guanylate cyclase 1 soluble subunit alpha 2 [K12318; EC 4.6.1.2]
  GUCY1A1 (2982): guanylate cyclase 1 soluble subunit alpha 1 [K12318; EC 4.6.1.2]
  GUCY1B1 (2983): guanylate cyclase 1 soluble subunit beta 1 [K12319; EC 4.6.1.2]
  ITPR1 (3708): inositol 1,4,5-trisphosphate receptor type 1 [K04958]
  ITPR3 (3710): inositol 1,4,5-trisphosphate receptor type 3 [K04960]
  KCNJ3 (3760): potassium inwardly rectifying channel subfamily J member 3 [K04997]
  KCNJ5 (3762): potassium inwardly rectifying channel subfamily J member 5 [K04999]
  KCNJ6 (3763): potassium inwardly rectifying channel subfamily J member 6 [K05000]
  KCNJ9 (3765): potassium inwardly rectifying channel subfamily J member 9 [K05002]
  MTNR1A (4543): melatonin receptor 1A [K04285]
  MTNR1B (4544): melatonin receptor 1B [K04286]
  NOS1 (4842): nitric oxide synthase 1 [K13240; EC 1.14.13.39]
  RASD1 (51655): ras related dexamethasone induced 1 [K07843]
  GNG13 (51764): G protein subunit gamma 13 [K04547]
  CALML5 (51806): calmodulin like 5 [K02183]
  PER1 (5187): period circadian regulator 1 [K21944]
  PLCB2 (5330): phospholipase C beta 2 [K05858; EC 3.1.4.11]
  PLCB3 (5331): phospholipase C beta 3 [K05858; EC 3.1.4.11]
  PLCB4 (5332): phospholipase C beta 4 [K05858; EC 3.1.4.11]
  GNG2 (54331): G protein subunit gamma 2 [K07826]
  PRKACA (5566): protein kinase cAMP-activated catalytic subunit alpha [K04345; EC 2.7.11.11]
  PRKACB (5567): protein kinase cAMP-activated catalytic subunit beta [K04345; EC 2.7.11.11]
  PRKACG (5568): protein kinase cAMP-activated catalytic subunit gamma [K04345; EC 2.7.11.11]
  PRKCA (5578): protein kinase C alpha [K02677; EC 2.7.11.13]
  PRKCB (5579): protein kinase C beta [K02677, K19662; EC 2.7.11.13, 2.7.11.13]
  ADCY10 (55811): adenylate cyclase 10 [K11265; EC 4.6.1.1]
  PRKCG (5582): protein kinase C gamma [K02677, K19663; EC 2.7.11.13, 2.7.11.13]
  PRKG1 (5592): protein kinase cGMP-dependent 1 [K07376; EC 2.7.11.12]
  PRKG2 (5593): protein kinase cGMP-dependent 2 [K07376, K19477; EC 2.7.11.12, 2.7.11.12]
  MAPK1 (5594): mitogen-activated protein kinase 1 [K04371; EC 2.7.11.24]
  MAPK3 (5595): mitogen-activated protein kinase 3 [K04371; EC 2.7.11.24]
  GNG12 (55970): G protein subunit gamma 12 [K04347]
  GNB4 (59345): G protein subunit beta 4 [K04538]
  RYR1 (6261): ryanodine receptor 1 [K04961]
  RYR2 (6262): ryanodine receptor 2 [K04962]
  RYR3 (6263): ryanodine receptor 3 [K04963]
  CACNA1C (775): calcium voltage-gated channel subunit alpha1 C [K04850]
  CACNA1D (776): calcium voltage-gated channel subunit alpha1 D [K04851]
  CALM1 (801): calmodulin 1 [K02183]
  CALM2 (805): calmodulin 2 [K02183]
  CALM3 (808): calmodulin 3 [K02183]
  CALML3 (810): calmodulin like 3 [K02183]
  CAMK2A (815): calcium/calmodulin dependent protein kinase II alpha [K04515; EC 2.7.11.17]
  CAMK2B (816): calcium/calmodulin dependent protein kinase II beta [K04515; EC 2.7.11.17]
  CAMK2D (817): calcium/calmodulin dependent protein kinase II delta [K04515; EC 2.7.11.17]
  CAMK2G (818): calcium/calmodulin dependent protein kinase II gamma [K04515; EC 2.7.11.17]
  PER3 (8863): period circadian regulator 3 [K21945]
  PER2 (8864): period circadian regulator 2 [K02633]
  CACNA1I (8911): calcium voltage-gated channel subunit alpha1 I [K04856]
  CACNA1H (8912): calcium voltage-gated channel subunit alpha1 H [K04855]
  CACNA1G (8913): calcium voltage-gated channel subunit alpha1 G [K04854]
  CALML4 (91860): calmodulin like 4 [K02183]
  RPS6KA5 (9252): ribosomal protein S6 kinase A5 [K04445; EC 2.7.11.1]
  GNG8 (94235): G protein subunit gamma 8 [K04544]
  NOS1AP (9722): nitric oxide synthase 1 adaptor protein [K16513]

Compounds on the reference map, across all species:
L-Glutamate; Calcium cation; Diacylglycerol; Potassium cation; Nitric oxide; 3',5'-Cyclic AMP; 3',5'-Cyclic GMP; Sodium cation; Melatonin

The pathway described above: Circadian entrainment - Homo sapiens (human)
KEGG pathway hsa04713
Class: Organismal Systems > Environmental adaptation

Circadian entrainment is a fundamental property by which the period of the internal biological clock is entrained by recurring exogenous signals, such that the organism's endocrine and behavioral rhythms are synchronized to environmental cues. In mammals, a master clock is located in the suprachiasmatic nuclei (SCN) of the hypothalamus and may synchronize circadian oscillators in peripheral tissues. Light signal is the dominant synchronizer for master SCN clock. Downstream from the retina, glutamate and PACAP are released and trigger the activation of signal transduction cascades, including CamKII and nNOS activity, cAMP- and cGMP-dependent protein kinases, and mitogen-activated protein kinase (MAPK). Of non-photic entrainment, important phase shifting capabilities have been found for melatonin, which inhibits light-induced phase shifts through inhibition of adenylate cyclase (AC). Multiple entrainment pathways converge into CREB regulation. In turn, phosphorylated CREB activates clock gene expression.

Drugs:
  Agomelatine (INN); Ramelteon (JAN/USAN/INN); Melatonin (JAN); Tasimelteon (USAN/INN)

Related pathways:
  MAPK signaling pathway; Circadian rhythm

References:
  Brown TM and Piggins HD. Electrophysiology of the suprachiasmatic circadian clock. Prog Neurobiol 82:229-55 (2007) doi:10.1016/j.pneurobio.2007.05.002
  Dickson L and Finlayson K. VPAC and PAC receptors: From ligands to function. Pharmacol Ther 121:294-316 (2009) doi:10.1016/j.pharmthera.2008.11.006
  Golombek DA and Rosenstein RE. Physiology of circadian entrainment. Physiol Rev 90:1063-102 (2010) doi:10.1152/physrev.00009.2009
  Dubocovich ML and Markowska M. Functional MT1 and MT2 melatonin receptors in mammals. Endocrine 27:101-10 (2005) doi:10.1385/ENDO:27:2:101
  Dubocovich ML et al. International Union of Basic and Clinical Pharmacology. LXXV. Nomenclature, classification, and pharmacology of G protein-coupled melatonin receptors. Pharmacol Rev 62:343-80 (2010) doi:10.1124/pr.110.002832
  Hardeland R. Melatonin: signaling mechanisms of a pleiotropic agent. Biofactors 35:183-92 (2009) doi:10.1002/biof.23
  Golombek DA et al. From light to genes: moving the hands of the circadian clock. Front Biosci 8:s285-93 (2003) doi:10.2741/1038
  Mertens I et al. PACAP and PDF signaling in the regulation of mammalian and insect circadian rhythms. Peptides 28:1775-83 (2007) doi:10.1016/j.peptides.2007.05.005
  Kim DY et al. Voltage-gated calcium channels play crucial roles in the glutamate-induced phase shifts of the rat suprachiasmatic circadian clock. Eur J Neurosci 21:1215-22 (2005) doi:10.1111/j.1460-9568.2005.03950.x
  Agostino PV et al. Diurnal, circadian and photic regulation of calcium/calmodulin-dependent kinase II and neuronal nitric oxide synthase in the hamster suprachiasmatic nuclei. Neurochem Int 44:617-25 (2004) doi:10.1016/j.neuint.2003.09.005
  Ferreyra GA and Golombek DA. Rhythmicity of the cGMP-related signal transduction pathway in the mammalian circadian system. Am J Physiol Regul Integr Comp Physiol 280:R1348-55 (2001) doi:10.1152/ajpregu.2001.280.5.R1348
  Butcher GQ et al. Light stimulates MSK1 activation in the suprachiasmatic nucleus via a PACAP-ERK/MAP kinase-dependent mechanism. J Neurosci 25:5305-13 (2005) doi:10.1523/JNEUROSCI.4361-04.2005
  Hamada T et al. Differential expression patterns of inositol trisphosphate receptor types 1 and 3 in the rat suprachiasmatic nucleus. Brain Res 838:131-5 (1999) doi:10.1016/S0006-8993(99)01719-9
  Diaz-Munoz M et al. Circadian modulation of the ryanodine receptor type 2 in the SCN of rodents. Neuroreport 10:481-6 (1999) doi:10.1097/00001756-199902250-00007
  Fang M et al. Dexras1: a G protein specifically coupled to neuronal nitric oxide synthase via CAPON. Neuron 28:183-93 (2000) doi:10.1016/S0896-6273(00)00095-7
  Takahashi H et al. Mouse dexamethasone-induced RAS protein 1 gene is expressed in a circadian rhythmic manner in the suprachiasmatic nucleus. Brain Res Mol Brain Res 110:1-6 (2003) doi:10.1016/S0169-328X(02)00543-0
  Cheng HY et al. The molecular gatekeeper Dexras1 sculpts the photic responsiveness of the mammalian circadian clock. J Neurosci 26:12984-95 (2006) doi:10.1523/JNEUROSCI.4253-06.2006
